BioModels BIOMD0000000424: Faratian2009 - Role of PTEN in Trastuzumab resistance

Organism: Homo sapiens
Publication: PMID 19638581
Annotated as: GO:0014065, GO:0042493, DOID:162

Faratian2009 - Role of PTEN in Trastuzumab resistance
This model is described in the article:
Systems biology reveals new strategies for personalizing cancer medicine and confirms the role of PTEN in resistance to trastuzumab.
Faratian D, Goltsov A, Lebedeva G, Sorokin A, Moodie S, Mullen P, Kay C, Um IH, Langdon S, Goryanin I, Harrison DJ.
Cancer Res. 2009 Aug; 69(16): 6713-6720
Abstract:
Resistance to targeted cancer therapies such as trastuzumab is a frequent clinical problem not solely because of insufficient expression of HER2 receptor but also because of the overriding activation states of cell signaling pathways. Systems biology approaches lend themselves to rapid in silico testing of factors, which may confer resistance to targeted therapies. Inthis study, we aimed to develop a new kinetic model that could be interrogated to predict resistance to receptor tyrosine kinase (RTK) inhibitor therapies and directly test predictions in vitro and in clinical samples. The new mathematical model included RTK inhibitor antibody binding, HER2/HER3 dimerization and inhibition, AKT/mitogen-activated protein kinase cross-talk, and the regulatory properties of PTEN. The model was parameterized using quantitative phosphoprotein expression data from cancer cell lines using reverse-phase protein microarrays. Quantitative PTEN protein expression was found to be the key determinant of resistance to anti-HER2 therapy in silico, which was predictive of unseen experiments in vitro using the PTEN inhibitor bp(V). When measured in cancer cell lines, PTEN expression predicts sensitivity to anti-HER2 therapy; furthermore, this quantitative measurement is more predictive of response (relative risk, 3.0; 95% confidence interval, 1.6-5.5; P < 0.0001) than other pathway components taken in isolation and when tested by multivariate analysis in a cohort of 122 breast cancers treated with trastuzumab. For the first time, a systems biology approach has successfully been used to stratify patients for personalized therapy in cancer and is further compelling evidence that PTEN, appropriately measured in the clinical setting, refines clinical decision making in patients treated with anti-HER2 therapies.

Compartments: Default (size 1) GO:0005886

Species
- E3: initial 80; EC 2.7.10.1; UniProt P21860 ERBB3
- PI3K_LY: initial 0; GO:0005942
- E3H: initial 0; EC 2.7.10.1; UniProt Q02297 NRG1; UniProt P21860 ERBB3
- E2: initial 100; EC 2.7.10.1; UniProt P04626 ERBB2
- E23H: initial 0; EC 2.7.10.1; UniProt P21860 ERBB3; UniProt Q02297 NRG1; UniProt P04626 ERBB2
- E23HP: initial 0; EC 2.7.10.1; UniProt P04626 ERBB2; UniProt Q02297 NRG1; UniProt P21860 ERBB3; KEGG C00562
- Shc: initial 100; UniProt P29353 SHC1
- E23HP_Shc: initial 0; KEGG C00562; EC 2.7.10.1; UniProt P21860 ERBB3; UniProt Q02297 NRG1; UniProt P04626 ERBB2; UniProt P29353 SHC1
- E23HP_ShcP: initial 0; EC 2.7.10.1; UniProt P29353 SHC1; UniProt P04626 ERBB2; UniProt Q02297 NRG1; UniProt P21860 ERBB3; KEGG C00562
- GS: initial 100; UniProt P62993 GRB2; UniProt Q07889 SOS1; UniProt Q07890 SOS2
- E23HP_ShGS: initial 0; EC 2.7.10.1; UniProt P29353 SHC1; UniProt P04626 ERBB2; UniProt Q02297 NRG1; UniProt P21860 ERBB3; UniProt Q07890 SOS2; UniProt Q07889 SOS1; UniProt P62993 GRB2
- E2_Per: initial 0; EC 2.7.10.1; UniProt P04626 ERBB2
- PTEN_bpV: initial 0; UniProt P60484 PTEN; PubChem 16760324
- RasGDP: initial 120; CHEBI:17552; UniProt P01116 KRAS
- PI3Ka_PIP3: initial 0; GO:0005942; PubChem 24755492
- Raf: initial 100; UniProt P04049 RAF1
- E23H_C: initial 0; EC 2.7.10.1; UniProt P04626 ERBB2; UniProt Q02297 NRG1; UniProt P21860 ERBB3; GO:0005737
- MEK: initial 10; UniProt Q02750 MAP2K1
- MEKP: initial 0; UniProt Q02750 MAP2K1; KEGG C00562
- PP2A: initial 10; UniProt P63151 PPP2R2A
- MEKP_PP2A: initial 0; UniProt P63151 PPP2R2A; UniProt Q02750 MAP2K1; KEGG C00562
- MEK_PP2A: initial 0; UniProt P63151 PPP2R2A; UniProt Q02750 MAP2K1
- Akt_PIP3_PP2A: initial 0; UniProt P31749 AKT1; UniProt P63151 PPP2R2A; PubChem 24755492
- MEKPP_PP2A: initial 0; UniProt P63151 PPP2R2A; UniProt Q02750 MAP2K1; KEGG C00562
- ERK: initial 10; UniProt P27361 MAPK3
- ERKP: initial 0; UniProt P27361 MAPK3; KEGG C00562
- E3H_C: initial 0; GO:0005737; EC 2.7.10.1; UniProt P21860 ERBB3; UniProt Q02297 NRG1
- PI3K: initial 200; GO:0005942
- E23HP_PI3K: initial 0; KEGG C00562; GO:0005942; EC 2.7.10.1; UniProt P21860 ERBB3; UniProt Q02297 NRG1; UniProt P04626 ERBB2
- Akt_PIP3: initial 0; UniProt P31749 AKT1; PubChem 24755492
- PI3Ka: initial 0; GO:0005942
- PI2: initial 300; CHEBI:15552; KEGG C01312
- Akt_PI_P_PP2A: initial 0; UniProt P63151 PPP2R2A; UniProt P31749 AKT1; PubChem 24755492; KEGG C00562
- PTEN: initial 42.7798; EC 3.1.3.16; UniProt P60484 PTEN; KEGG C05981
- PIP3: initial 8.05772e-12; CHEBI:16618; KEGG C05981; PubChem 24755492
- PTEN_PIP3: initial 3.14554e-08; UniProt P60484 PTEN; PubChem 24755492
- PTEN_PI: initial 5.02914e-08; CHEBI:15552; UniProt P60484 PTEN
- PTENP: initial 3.39885; UniProt P60484 PTEN; KEGG C00562
- PTENP_PTEN: initial 0.955337; UniProt P60484 PTEN; KEGG C00562; GO:0043234
- Akt_PI_P: initial 0; KEGG C00562; UniProt P31749 AKT1; PubChem 24755492
- Akt: initial 100; UniProt P31749 AKT1
- E23HP_PI3Ka: initial 0; KEGG C00562; GO:0005942; UniProt P21860 ERBB3; UniProt Q02297 NRG1; UniProt P04626 ERBB2
- PTEN_PTEN: initial 0.955337; UniProt P60484 PTEN; GO:0043234
- PI3Ka_PI: initial 0; CHEBI:15552; CHEBI:16618
- MEKPP: initial 0; UniProt Q02750 MAP2K1; KEGG C00562
- Akt_PI_PP: initial 0; UniProt P31749 AKT1; PubChem 24755492; KEGG C00562
- Akt_PI_PP_PP2A: initial 0; UniProt P31749 AKT1; UniProt P63151 PPP2R2A; PubChem 24755492; KEGG C00562
- Per: initial 0. Kinetic equations are usually written in terms of concentrations (not of mole numbers), since the reaction rates are functions of concentrations. If the same compound participates in reactions taking place in different compartments with different volumes, the effective concentration of that compound will be different depending on the volume of the corresponding compartment. Step 1 (EGF binding to EGFR) could be considered as taking place in the extracellular compartment with a given initial concentration of EGF. The concentration of EGFR in the extracellular compartment would then be calculate
- ShGS: initial 0; UniProt Q07890 SOS2; UniProt Q07889 SOS1; UniProt P62993 GRB2; UniProt P29353 SHC1
- E2Per: initial 0; UniProt P04626 ERBB2; GO:0005737
- ERKPP: initial 0; UniProt P27361 MAPK3; KEGG C00562
- Rafa: initial 0; UniProt P04049 RAF1
- RasGTP: initial 0; CHEBI:15996; UniProt P01116 KRAS
- ShcP: initial 0; UniProt P29353 SHC1; KEGG C00562
- HRG: initial 3000; UniProt Q02297 NRG1

Reactions
1. R1: E3 + HRG => E3H
   rate = k1 * (E3 * HRG - Kd_1 * E3H)
2. R2: E2 + E3H => E23H
   rate = k2 * (E3H * E2 - Kd_2 * E23H)
3. R3: E23H => E23HP
   rate = k3 * (E23H - Kd_3 * E23HP)
4. R4: E23HP => E23H
   rate = V4 * E23HP / (K4 + E23HP)
5. R5: E23HP + Shc => E23HP_Shc
   rate = k5 * (E23HP * Shc - Kd_5 * E23HP_Shc)
6. R6: E23HP_Shc => E23HP_ShcP
   rate = k6 * E23HP_Shc - k_6 * E23HP_ShcP
7. R7: E23HP_ShcP + GS => E23HP_ShGS
   rate = k7 * (E23HP_ShcP * GS - Kd_7 * E23HP_ShGS)
8. R8: E23HP_ShGS => E23HP + ShGS
   rate = k8 * (E23HP_ShGS - Kd_8 * E23HP * ShGS)
9. R9: ShGS => GS + ShcP
   rate = k9 * (ShGS - k_9 * ShcP * GS)
10. R10: ShcP => Shc
   rate = V10 * ShcP / (K10 + ShcP)
11. R11: RasGDP => RasGTP
   modifier: ShGS (raises the rate)
   rate = k11 * RasGDP * ShGS / (K11 + RasGDP)
12. R12: RasGTP => RasGDP
   rate = V12 * RasGTP / (K12 + RasGTP)
13. R13: Raf => Rafa
   modifier: RasGTP (raises the rate)
   rate = k13 * Raf * RasGTP / (K13 + Raf)
14. R14: Rafa => Raf
   modifier: Akt_PI_PP (raises the rate)
   rate = k14 * Rafa * (Akt_PI_PP + E_raf) / (Rafa + K14)
15. R15: MEK => MEKP
   modifier: Rafa (raises the rate)
   rate = k15 * MEK * Rafa / (K15 + MEK)
16. R16_1: MEKP + PP2A => MEKP_PP2A
   rate = k16 * MEKP * PP2A
17. R16_2: MEKP_PP2A => MEK_PP2A
   rate = k16_kat * MEKP_PP2A
18. R16_3: MEK_PP2A => MEK + PP2A
   rate = k18 * MEK_PP2A
19. R17_1: MEKP => MEKPP
   modifier: Rafa (raises the rate)
   rate = k15 * MEKP * Rafa / (K15 + MEKP)
20. R18_1: MEKPP + PP2A => MEKPP_PP2A
   rate = k16 * (PP2A * MEKPP - Kd_16 * MEKPP_PP2A)
21. R18_2: MEKPP_PP2A => MEKP_PP2A
   rate = k16_kat * MEKPP_PP2A
22. R18_3: MEKP_PP2A => MEKP + PP2A
   rate = k22 * MEKP_PP2A
23. R19: ERK => ERKP
   modifier: MEKPP (raises the rate)
   rate = k23 * ERK * MEKPP / (K23 + ERK)
24. R20: ERKP => ERK
   rate = V24 * ERKP / (K24 + ERKP)
25. R21: ERKP => ERKPP
   modifier: MEKPP (raises the rate)
   rate = k23 * ERKP * MEKPP / (K23 + ERKP)
26. R22: ERKPP => ERKP
   rate = V24 * ERKPP / (K24 + ERKPP)
27. R23: E23HP + PI3K => E23HP_PI3K
   rate = k27 * (E23HP * PI3K - Kd_27 * E23HP_PI3K)
28. R24: E23HP_PI3K => E23HP_PI3Ka
   rate = k28 * (E23HP_PI3K - k_28 * E23HP_PI3Ka)
29. R25: E23HP_PI3Ka => E23HP + PI3Ka
   rate = k29 * E23HP_PI3Ka - k_29 * E23HP * PI3Ka
30. R26: PI3Ka => PI3K
   rate = V30 * PI3Ka
31. R27_1: PI2 + PI3Ka => PI3Ka_PI
   rate = k31 * (PI2 * PI3Ka - K_d31 * PI3Ka_PI)
32. R28_1: PIP3 + PTEN => PTEN_PIP3
   rate = k32 * (PIP3 * PTEN - Kd_32 * PTEN_PIP3)
33. R28_2: PTEN_PIP3 => PTEN_PI
   rate = k33 * PTEN_PIP3
34. R28_3: PTEN_PI => PI2 + PTEN
   rate = k34 * PTEN_PI
35. R28_4: PTEN => PTENP
   rate = V35 * PTEN / (K35 + PTEN)
36. R28_5: PTEN + PTENP => PTENP_PTEN
   rate = k36 * (PTEN * PTENP - Kd_36 * PTENP_PTEN)
37. R28_6: PTENP_PTEN => PTEN_PTEN
   rate = k37 * PTENP_PTEN
38. R28_7: PTEN_PTEN => 2 PTEN
   rate = k38 * PTEN_PTEN
39. R29: Akt + PIP3 => Akt_PIP3
   rate = k39 * (PIP3 * Akt - Kd_39 * Akt_PIP3)
40. R30: Akt_PIP3 => Akt_PI_P
   rate = V40 * Akt_PIP3 / (K40 + Akt_PIP3)
41. R31_1: Akt_PI_P + PP2A => Akt_PI_P_PP2A
   rate = k41 * Akt_PI_P * PP2A
42. R31_2: Akt_PI_P_PP2A => Akt_PIP3_PP2A
   rate = k42 * Akt_PI_P_PP2A
43. R31_3: Akt_PIP3_PP2A => Akt_PIP3 + PP2A
   rate = k43 * Akt_PIP3_PP2A
44. R32: Akt_PI_P => Akt_PI_PP
   rate = V40 * Akt_PI_P / (K40 + Akt_PI_P)
45. R33_1: Akt_PI_PP + PP2A => Akt_PI_PP_PP2A
   rate = k41 * (Akt_PI_PP * PP2A - Kd_41 * Akt_PI_PP_PP2A)
46. R33_2: Akt_PI_PP_PP2A => Akt_PI_P_PP2A
   rate = k42 * Akt_PI_PP_PP2A
47. R33_3: Akt_PI_P_PP2A => Akt_PI_P + PP2A
   rate = k47 * Akt_PI_P_PP2A
48. R34: E23HP => (nothing)
   rate = k48 * E23HP
49. R35: E2 + Per => E2_Per
   rate = k49 * (Per * E2 - Kd_49 * E2_Per)
50. R36: E2_Per => E2Per
   rate = k50 * E2_Per - k_50 * E2Per
51. R37: E3H => E3H_C
   rate = k51 * E3H
52. R38: E2 + E3H_C => E23H
   rate = k2 * (E3H_C * E2 - Kd_2 * E23H)
53. R39: E23H => E23H_C
   rate = k53 * E23H
54. R40: E23H_C => E23HP
   rate = k3 * (E23H_C - Kd_3 * E23HP)
55. R41: PI3Ka_PI => PI3Ka_PIP3
   rate = k55 * PI3Ka_PI
56. R42: PI3Ka_PIP3 => PI3Ka + PIP3
   rate = k56 * PI3Ka_PIP3
57. R43: PTEN => PTEN_bpV
   rate = k57 * (PTEN * bpV - Kd_57 * PTEN_bpV)
58. R44: PI3K => PI3K_LY
   rate = k58 * (PI3K * LY - Kd_58 * PI3K_LY)

Rules and equations
- tE3P = (E23HP + E23HP_PI3K + E23HP_PI3Ka + E23HP_Shc + E23HP_ShcP + E23HP_ShGS) / tE3P_max
- tPTEN = PTENP + PTEN + PTENP_PTEN + PTEN_PTEN + PTEN_PIP3 + PTEN_PI
- tPTENP = PTENP / 7.6
- pAkt = (Akt_PI_PP + Akt_PI_P + Akt_PI_PP_PP2A + Akt_PI_P_PP2A) / pAkt_max
- tERKP = (ERKP + ERKPP) / tERKP_max

Parameters
mu = 0; scal = 1; scall = 0.6; scalll = 30; tE3P_max = 65; tERKP_max = 10; pAkt_max = 91; E3_0 = 0; PI0 = 70; Akt0 = 10; bpV = 0; LY = 0
PI3K_CY = 0; k1 = 0.005; Kd_1 = 600; k2 = 10; Kd_2 = 10; k51 = 0.01; k53 = 0.01; k3 = 1; Kd_3 = 0.1; V4 = 10; K4 = 50; k5 = 0.06
Kd_5 = 1; k6 = 12; k_6 = 3; k7 = 36; Kd_7 = 9; k8 = 12; Kd_8 = 0.1; k9 = 35; k_9 = 0; V10 = 0.0154; K10 = 340; k27 = 3
Kd_27 = 1; k28 = 300; k_28 = 0; k29 = 13520; k_29 = 0; V30 = 900; k11 = 6; K11 = 0.18; V12 = 3; K12 = 0.1; k13 = 1; K13 = 11.7
k14 = 0.6; K14 = 50; E_raf = 7; k15 = 2.1; K15 = 1; k16 = 0.06; Kd_16 = 1; k16_kat = 0.6; k18 = 0.6; k22 = 0.06; k23 = 1.2; K23 = 10
V24 = 1.8; K24 = 10; k31 = 0.03; K_d31 = 100; k55 = 30; k56 = 30; k32 = 8000; Kd_32 = 0.01; k33 = 15; k34 = 3.6; V35 = 150; K35 = 2
k36 = 1; Kd_36 = 2.2; k37 = 150; k38 = 150; k39 = 15000; Kd_39 = 20; V40 = 15000; K40 = 0.1; k41 = 3; Kd_41 = 0.1; k42 = 45; k43 = 30
k47 = 0.3; k48 = 0.001; k49 = 0.003; Kd_49 = 20000; k50 = 0.6; k_50 = 0.012; k57 = 100; Kd_57 = 10; k58 = 100; Kd_58 = 80; sens = 0; Pool_1_ = 2900
Pool_2_ = -2920; Pool_3_ = 200; Pool_4_ = 50; Pool_5_ = 300; Pool_6_ = 0; Pool_7_ = 10; Pool_8_ = 100; Pool_9_ = 10; Pool_10_ = 10; Pool_11_ = 100; Pool_12_ = 120; Pool_13_ = 100
Pool_14_ = 100